Organism: Wigglesworthia glossinidia brevipalpis

Member: Phosphatidylglycerol--prolipoprotein diacylglyceryl transferase, gene lgt (WIGBR3190), UniProt Q8D2N5, EC 2.5.1.145
  L-cysteinyl-[prolipoprotein] + a 1,2-diacyl-sn-glycero-3-phospho-(1'-sn-glycerol) = an S-1,2-diacyl-sn-glyceryl-L-cysteinyl-[prolipoprotein] + sn-glycerol 1-phosphate + H(+) [RHEA:56712]
  Location: Cell membrane; Multi-pass membrane protein
  Evidence for the pathway: by sequence model

Pathway: lipoprotein biosynthesis (diacylglyceryl transfer) (protein modification) in Wigglesworthia glossinidia brevipalpis.
